Kinase: EIF2AK1 (eukaryotic translation initiation factor 2 alpha kinase 1)
Species: Oryctolagus cuniculus
Database: PhosphoSitePlus kinase-substrate dataset
Notation: residue and position, then seven residues on each side, with modifiable residues in lower case

Substrates (1):
- EIF2S1 (eukaryotic translation initiation factor 2 subunit alpha): S51 RILLsELsR______ in S1 (in vitro, human kinase)
